Metabolome data map after 24-h heart preservation in glycolysis, tricarboxylic acid (TCA) cycle, pentose phosphate pathway (PPP), glutaminolysis, and polyol pathway
Cardioprotection via Metabolism for Rat Heart Preservation Using the High-Pressure Gaseous Mixture of Carbon Monoxide and Oxygen. Chiharu Suzuki, et al. Int J Mol Sci. 2020 Nov;21(22):8858. PMC7700337, F4

Metabolome data map after 24-h heart preservation in glycolysis, tricarboxylic acid (TCA) cycle, pentose phosphate pathway (PPP), glutaminolysis, and polyol pathway. Bar graphs indicate fold changes relative to the control (CT) group. The lack of a bar graph representation for a given metabolite means that the metabolite was not detected. Data in each bar are presented as mean ± standard error of the mean. N.S., not significant. * p < 0.05, ** p < 0.01, *** p < 0.001. CS, cold storage; HPG, high-pressure gas; G6P, glucose 6-phosphate; F6P, fructose-6-phosphate; F1,6P, fructose 1,6-bisphosphate; GAP, glyceraldehyde 3-phosphate; DHAP, dihydroxyacetone phosphate; BPG, bisphosphoglycerate; 3-PG, 3-phosphoglycerate; 2-PG, 2-phosphoglycerate; PEP, phosphoenolpyruvate; α-KG, α-ketoglutarate; 6PG, 6-phosphogluconate; Ru5P, ribulose-5-phosphate; R5P, ribose-5-phosphate; Glu, glutamic acid; Gln, glutamine.
